Curated chemical-gene interactions, Comparative Toxicogenomics Database
Organism: Rattus norvegicus

The compound results in decreased activity of protein:
- Cyp1a1, Cyp1a2 (PMID 15529323)
- Gsr (PMID 29119727)

The compound results in increased secretion of protein:
- Fshb, Lhb (PMID 29119727)

The compound results in increased activity of protein:
- Cat (PMID 29119727)

Effects on cell and tissue processes:
- [the compound results in decreased estrous cycle] which results in increased diestrus, in Genitalia, Female (PMID 29119727)
- the compound results in decreased estrous cycle, in Genitalia, Female (PMID 29119727)
- [the compound results in decreased estrous cycle] which results in decreased estrus, in Genitalia, Female (PMID 29119727)
- [the compound results in decreased estrous cycle] which results in decreased metestrus, in Genitalia, Female (PMID 29119727)
- [the compound results in decreased estrous cycle] which results in decreased proestrus, in Genitalia, Female (PMID 29119727)
- [the compound results in increased glutathione transferase activity] which results in increased glutathione derivative biosynthetic process, in Ovary (PMID 29119727)
- the compound results in increased glutathione transferase activity, in Ovary (PMID 29119727)
- the compound results in decreased lipid oxidation, in Ovary (PMID 29119727)
- [the compound results in decreased lipid oxidation] which results in decreased abundance of Malondialdehyde, in Ovary (PMID 29119727)
- the compound results in increased negative regulation of glutathione peroxidase activity, in Ovary (PMID 29119727)
- the compound results in increased positive regulation of estradiol secretion, in Serum (PMID 29119727)
- the compound results in increased positive regulation of ovarian follicle development, in Ovarian Follicle (PMID 29119727)
- the compound results in increased positive regulation of superoxide dismutase activity, in Ovary (PMID 29119727)
- the compound results in increased positive regulation of uterine smooth muscle contraction, in Uterus (PMID 29119727)

Compound: Flavoring Agents (MeSH D005421)
